NAD(+) biosynthesis in Corynebacterium glutamicum (strain ATCC 13032 / DSM 20300 / JCM 1318 / BCRC 11384 / CCUG 27702 / LMG 3730 / NBRC 12168 / NCIMB 10025 / NRRL B-2784 / 534)

Class: Cofactor biosynthesis

Sub-pathway: deamido-NAD(+) from nicotinate D-ribonucleotide
Step 1 of 1: Probable nicotinate-nucleotide adenylyltransferase, gene nadD (Cgl2352), UniProt Q8NN57, EC 2.7.7.18
  nicotinate beta-D-ribonucleotide + ATP + H(+) = deamido-NAD(+) + diphosphate [RHEA:22860]
  Evidence for the pathway: by sequence model

Sub-pathway: NAD(+) from deamido-NAD(+) (ammonia route)
Step 1 of 1: NH(3)-dependent NAD(+) synthetase, gene nadE (Cgl2534), UniProt Q8NMN7, EC 6.3.1.5
  deamido-NAD(+) + NH4(+) + ATP = AMP + diphosphate + NAD(+) + H(+) [RHEA:21188]
  Evidence for the pathway: by sequence model

Sub-pathway: quinolinate from iminoaspartate
Step 1 of 1: Quinolinate synthase, gene nadA (Cgl1069), UniProt Q8NRI0, EC 2.5.1.72
  iminosuccinate + dihydroxyacetone phosphate => quinolinate + phosphate + 2 H2O + H(+) [RHEA:25888]
  Cofactors: [4Fe-4S] cluster
  Location: Cytoplasm
  Evidence for the pathway: by sequence model
